The Skp1-Cullin1-F-box transport inhibitor response protein 1 (SCFTIR1) ubiquitin ligase functions as the receptor for the plant hormone auxin
Hormone signaling through protein destruction: a lesson from plants. Xu Tan, et al. Am J Physiol Endocrinol Metab. 2009 Feb;296(2):E223-E227. PMC2645024, F1

The Skp1-Cullin1-F-box transport inhibitor response protein 1 (SCFTIR1) ubiquitin ligase functions as the receptor for the plant hormone auxin. A: chemical structures of the natural auxin, 2 auxin analogs [2,4-dichlorophenoxyacetic acid (2,4-D) and 1-naphthalene acetic acid (1-NAA)], and jasmonate-isoleucine (JA-Ile). B: the role of SCFTIR1 ubiquitin ligase in the auxin-signaling pathway in plants. In the absence of auxin, auxin/indole-3-acetic acids (AUX/IAAs) repress the expression of auxin response genes (AuxRE) by binding to the transcription activator auxin response factors (ARFs) (left). In the presence of auxin, the multisubunit SCFTIR1 ubiquitin ligase recognizes the hormone and promotes the polyubiquitination and proteasomal degradation of AUX/IAAs in a hormone-dependent manner (middle). Auxin-induced degradation of AUX/IAAs frees ARFs, which activate the transcription of auxin response genes (right). U, ubiquitin protein.
